N-butylbenzenesulfonamide
Rattus norvegicus, Comparative Toxicogenomics Database, MeSH C065565

N-butylbenzenesulfonamide results in decreased expression of mRNA:
- Aif1 (PMID 22824510)

Effects on cell and tissue processes:
- [N-butylbenzenesulfonamide results in decreased humoral immune response mediated by circulating immunoglobulin] which results in decreased immunoglobulin production, in Spleen (PMID 37584675)
